Pathway figure: Transfer of parasitic extracellular vesicle cargo to host cells
Paper: Role of Small RNAs in Trypanosomatid Infections. Leandra Linhares-Lacerda, et al. Front Microbiol. 2016;7:367. PMC4811879, F2
Possible Homo sapiens genes, matched automatically to the figure's text: MAPK12, LMLN, MAPK13, MAPK3, MAPK14, MAPK10, MAPK1, DICER1, MAPK11, MAPK9, MAPK8

Caption: Transfer of parasitic extracellular vesicle cargo to host cells. In this figure, we used a generic host cell to exemplify three different molecules delivered by parasitic extracellular vesicles. In the upper left part of the diagram, Trypanosoma cruzi releases EVs containing TS (trans-sialidase, blue circles) that can trigger gene modulation through the MAPK signaling pathway, which may be regulated by microRNAs. In the upper right part of the diagram, Leishmania donovani releases GP63 vesicles (orange circles) that cleave DICER (red), impairing microRNA maturation. Finally, in the bottom part of the diagram, EVs containing tsRNA (tRNA-derived small RNAs, in green) from Leishmania and from stressed Trypanosoma cruzi parasites modulate gene expression and might form RNP complexes (green).
